RACs (ras-related C3 botulinum toxin substrates)
Signalling relations curated in SPIKE. Organism: Homo sapiens.

Family with members: RAC1, RAC2, RAC3